amylosucrase
Rhea reaction RHEA:24572

Enzyme classification: EC 2.4.1.4, amylosucrase
Equation: [(1->4)-alpha-D-glucosyl](n) + sucrose = [(1->4)-alpha-D-glucosyl](n+1) + D-fructose
Left side:
- [(1->4)-alpha-D-glucosyl](n): POLYMER:9584; formula H2O(C6H10O5)n, charge (0)(0)n; polymer of CHEBI:15444
- sucrose: CHEBI:17992; formula C12H22O11, charge 0; SMILES OC[C@H]1O[C@@](CO)(O[C@H]2O[C@H](CO)[C@@H](O)[C@H](O)[C@H]2O)[C@@H](O)[C@@H]1O
Right side:
- [(1->4)-alpha-D-glucosyl](n+1): POLYMER:9587; formula H2O(C6H10O5)n+1, charge (0)(0)n+1; polymer of CHEBI:15444
- D-fructose [D-fructofuranose]: CHEBI:37721; formula C6H12O6, charge 0; SMILES OC[C@H]1OC(O)(CO)[C@@H](O)[C@@H]1O
Status: approved, chemically balanced.
Gene Ontology function: GO:0047669 amylosucrase activity
Cross-references: MetaCyc AMYLOSUCRASE-RXN; KEGG R01823

Enzymes curated in Swiss-Prot (2 proteins, 2 organisms):
- Neisseria polysaccharea: ams, Amylosucrase (Q9ZEU2; experimental; PMID:10767427, PMID:10828446)
- Neisseria meningitidis: ams, Amylosucrase (Q84HD6; by similarity)

Literature: PMID:13398406
